Candidate Homo sapiens genes, from OCR of the figure and alias matching: CTNNB1, CA9, GSK3B, SIX1, GRB2, LDHA, HK2
Candidate Mus musculus genes, from OCR of the figure and alias matching: Ctnnb1, Six1, Grb2, Ldha, Hk2

Caption: Model demonstrating the role of RON as a transcription factor that promotes cell survival during cellular stress. (A) Under hypoxic conditions, a RON splicing variant, RONd160, binds to hypoxia induced factor (HIF) and b-catenin to form a complex that translocates to the nucleus and drives the expression of b-catenin target genes like c-jun and ca-9. The upregulation of these genes leads to increased cell proliferation and metastatic capabilities that drives tumorigenesis. (B) In response to treatment with chemotherapeutic agents, RON translocates to the nucleus and binds with Ku70 and DNA-PK to form a complex that drives the expression of genes related to Non-homologous endjoining (NHEJ) pathways. This form of dna repair prevents apoptotic events that would normally be activated due to DSB in DNA, making these cells resistant to chemotherapy. (C) A constitutively active form of RON (sf-RON) activates the AKT pathway through phosphorylation. AKT then phosphorylates GSK-3B to inhibit its function. Inactive GSK-3B cannot inhibit B-catenin which is free to enter the nucleus and activate the S1X1 pathway which the drives the expression of glycotic genes. Upregulation of these genes enhances glucose metabolism which increases cell proliferation that is necessary for tumorigenesis.
Paper: The MST1R/RON Tyrosine Kinase in Cancer: Oncogenic Functions and Therapeutic Strategies. Alex Cazes, et al. Cancers (Basel). 2022 Apr;14(8):2037. PMC9027306, F2
Pathway figure: MST1R/RON Tyrosine Kinase in Cancer: Oncogenic Functions and Therapeutic Strategies
